C2b-C2b:*-*:C1b+C2c-C1b+C2c; C2c-C2c:*-*:C1a+C2b+C2b-C1a+C2b+C2b; O1a-O7a:*-C7a:C1b-C1b
KEGG reaction class RC02665 (atom-type changes at the reaction centre, the different atoms and the matched atoms)

## Substrate-product pairs
Retinyl ester / 13-cis-Retinol

## Reactions
Retinyl ester + H2O <=> 13-cis-Retinol + Fatty acid (R09826)
